Thiamine diphosphate biosynthesis in Persephonella marina (strain DSM 14350 / EX-H1)

Class: Cofactor biosynthesis

Member: Thiazole synthase, gene thiG (PERMA_0581), UniProt C0QUK5, EC 2.8.1.10
  [ThiS sulfur-carrier protein]-C-terminal-Gly-aminoethanethioate + 2-iminoacetate + 1-deoxy-D-xylulose 5-phosphate = [ThiS sulfur-carrier protein]-C-terminal Gly-Gly + 2-[(2R,5Z)-2-carboxy-4-methylthiazol-5(2H)-ylidene]ethyl phosphate + 2 H2O + H(+) [RHEA:26297]
  Location: Cytoplasm
  Function: Catalyzes the rearrangement of 1-deoxy-D-xylulose 5-phosphate (DXP) to produce the thiazole phosphate moiety of thiamine. Sulfur is provided by the thiocarboxylate moiety of the carrier protein ThiS. In vitro, sulfur can be provided by H(2)S.
  Evidence for the pathway: by sequence model

Sub-pathway: thiamine phosphate from 4-amino-2-methyl-5-diphosphomethylpyrimidine and 4-methyl-5-(2-phosphoethyl)-thiazole
Step 1 of 1: Thiamine-phosphate synthase, gene thiE (PERMA_1410), UniProt C0QR82, EC 2.5.1.3
  2-[(2R,5Z)-2-carboxy-4-methylthiazol-5(2H)-ylidene]ethyl phosphate + 4-amino-2-methyl-5-(diphosphooxymethyl)pyrimidine + 2 H(+) = thiamine phosphate + CO2 + diphosphate [RHEA:47844]
  2-(2-carboxy-4-methylthiazol-5-yl)ethyl phosphate + 4-amino-2-methyl-5-(diphosphooxymethyl)pyrimidine + 2 H(+) = thiamine phosphate + CO2 + diphosphate [RHEA:47848]
  4-methyl-5-(2-phosphooxyethyl)-thiazole + 4-amino-2-methyl-5-(diphosphooxymethyl)pyrimidine + H(+) = thiamine phosphate + diphosphate [RHEA:22328]
  Cofactors: Mg(2+)
  Evidence for the pathway: by sequence model
